# YjdR regulon

Organism: Streptococcus gordonii str. Challis substr. CH1
Source: RegPrecise 3
Regulator type: Transcription factor
Size: 3 genes in 1 operons
Method: comparative genomics reconstruction; positions are relative to the first gene's start codon

Regulated operons:
Operon yjdR-yfiB-yfiC
  Sites: ATAGTTCTCACGGTAACTTA at -57 (score 6.1); TTTGTTCTCAAGAGAACTAA at -37 (score 5.9)
  yjdR (SGO_1752): Predicted multidrug resistance transcriptional regulator, MarR family
  yfiB (SGO_1751): Predicted ABC multidrug transporter, ATP-binding and permease protein
  yfiC (SGO_1750): Predicted ABC multidrug transporter, ATP-binding and permease protein

Biological process: Multidrug resistance
Regulator family: MarR
Regulator locus tag: SGO_1752
Regulog: YjdR - Streptococcaceae
